Exchange/Transport reactions in an organism that the file does not name
Subsystem of OptFlux repository model iVW583, a genome-scale metabolic model of an organism that the file does not name. It holds 92 reactions and 75 genes.

1. fructose transport via PEP:PTS, EC 2.7.1.69
   FRUxt [extracellular] + PEP [cytoplasm] -> F1P [cytoplasm] + PYR [cytoplasm]
   Genes: Contig1151.orf2

2. fructose transport via PEP:PTS, EC 2.7.1.69
   FRUxt [extracellular] + PEP [cytoplasm] -> F6P [cytoplasm] + PYR [cytoplasm]
   Genes: Contig1151.orf2

3. D-glucosamine transport via PEP:PTS, EC 2.7.1.69
   GLAMxt [extracellular] + PEP [cytoplasm] -> GA6P [cytoplasm] + PYR [cytoplasm]
   Genes: Contig1151.orf2

4. D-mannose transport via PEP:PTS, EC 2.7.1.69
   MANxt [extracellular] + PEP [cytoplasm] -> MAN6P [cytoplasm] + PYR [cytoplasm]
   Genes: Contig1151.orf2

5. D-mannitol transport, EC 2.7.1.69
   MNTxt + PEP -> MNT6P + PYR  (cytoplasm)
   Genes: Contig1151.orf2

6. salicin transport via PEP:PTS, EC 2.7.1.69
   PEP [cytoplasm] + SALICINxt [extracellular] -> PYR [cytoplasm] + SAL6P [cytoplasm]
   Genes: Contig1151.orf2

7. D-sorbitol transport via PEP:PTS, EC 2.7.1.69
   PEP + SOTxt -> PYR + SOT  (cytoplasm)
   Genes: Contig1151.orf2

8. trehalose transport via PEP:PTS, EC 2.7.1.69
   PEP [cytoplasm] + TRExt [extracellular] -> PYR [cytoplasm] + TRE6P [cytoplasm]
   Genes: Contig1151.orf2

9. fructose transport via PEP:PTS, EC 2.7.1.69
   FRUxt [extracellular] + PEP [cytoplasm] -> F1P [cytoplasm] + PYR [cytoplasm]
   Genes: Contig1872.orf4

10. fructose transport via PEP:PTS, EC 2.7.1.69
   FRUxt [extracellular] + PEP [cytoplasm] -> F6P [cytoplasm] + PYR [cytoplasm]
   Genes: Contig1872.orf4

11. D-glucosamine transport via PEP:PTS, EC 2.7.1.69
   GLAMxt [extracellular] + PEP [cytoplasm] -> GA6P [cytoplasm] + PYR [cytoplasm]
   Genes: Contig1872.orf4

12. D-mannose transport via PEP:PTS, EC 2.7.1.69
   MANxt [extracellular] + PEP [cytoplasm] -> MAN6P [cytoplasm] + PYR [cytoplasm]
   Genes: Contig1872.orf4

13. D-mannitol transport, EC 2.7.1.69
   MNTxt + PEP -> MNT6P + PYR  (cytoplasm)
   Genes: Contig1872.orf4

14. salicin transport via PEP:PTS, EC 2.7.1.69
   PEP [cytoplasm] + SALICINxt [extracellular] -> PYR [cytoplasm] + SAL6P [cytoplasm]
   Genes: Contig1872.orf4

15. D-sorbitol transport via PEP:PTS, EC 2.7.1.69
   PEP + SOTxt -> PYR + SOT  (cytoplasm)
   Genes: Contig1872.orf4

16. trehalose transport via PEP:PTS, EC 2.7.1.69
   PEP [cytoplasm] + TRExt [extracellular] -> PYR [cytoplasm] + TRE6P [cytoplasm]
   Genes: Contig1872.orf4

17. phosphate-transporting ATPase, EC 3.6.3.27
   ATP [cytoplasm] + PIxt [extracellular] -> ADP [cytoplasm] + 2 PI [cytoplasm]
   Genes: Contig1206.orf1

18. molybdate-transporting ATPase, EC 3.6.3.29
   ATP [cytoplasm] + MOLxt [extracellular] <-> ADP [cytoplasm] + MOL [cytoplasm] + PI [cytoplasm]
   Genes: Contig1339.orf2

19. phosphate-transporting ATPase, EC 3.6.3.27
   ATP [cytoplasm] + PIxt [extracellular] -> ADP [cytoplasm] + 2 PI [cytoplasm]
   Genes: Contig1863.orf4

20. phosphate-transporting ATPase, EC 3.6.3.27
   ATP [cytoplasm] + PIxt [extracellular] -> ADP [cytoplasm] + 2 PI [cytoplasm]
   Genes: Contig1883.orf11

21. K+-transporting ATPase, EC 3.6.3.12
   ATP + Kxt -> ADP + K + PI  (cytoplasm)
   Genes: Contig1899.orf4

22. H+/K+-exchanging ATPase, EC 3.6.3.10
   ATP + Kxt <-> ADP + H + K + PI  (cytoplasm)
   Genes: G_0045

23. phosphate-transporting ATPase, EC 3.6.3.27
   ATP [cytoplasm] + PIxt [extracellular] -> ADP [cytoplasm] + 2 PI [cytoplasm]
   Genes: Contig1995.orf10

24. phosphate-transporting ATPase, EC 3.6.3.27
   ATP [cytoplasm] + PIxt [extracellular] -> ADP [cytoplasm] + 2 PI [cytoplasm]
   Genes: Contig2020.orf3

25. phosphate-transporting ATPase, EC 3.6.3.27
   ATP [cytoplasm] + PIxt [extracellular] -> ADP [cytoplasm] + 2 PI [cytoplasm]
   Genes: Contig2026.orf6

26. phosphate-transporting ATPase, EC 3.6.3.27
   ATP [cytoplasm] + PIxt [extracellular] -> ADP [cytoplasm] + 2 PI [cytoplasm]
   Genes: Contig2132.orf21

27. phosphate-transporting ATPase, EC 3.6.3.27
   ATP [cytoplasm] + PIxt [extracellular] -> ADP [cytoplasm] + 2 PI [cytoplasm]
   Genes: Contig1883.orf4

28. phosphate-transporting ATPase, EC 3.6.3.27
   ATP [cytoplasm] + PIxt [extracellular] -> ADP [cytoplasm] + 2 PI [cytoplasm]
   Genes: Contig1935.orf5

29. sulfate-transporting ATPase, EC 3.6.3.25
   ATP [cytoplasm] + SLFxt [extracellular] <-> ADP [cytoplasm] + PI [cytoplasm] + SLF [cytoplasm]
   Genes: Contig1339.orf2

30. sulfate-transporting ATPase, EC 3.6.3.25
   ATP [cytoplasm] + SLFxt [extracellular] <-> ADP [cytoplasm] + PI [cytoplasm] + SLF [cytoplasm]
   Genes: Contig1830.orf3

31. sulfate-transporting ATPase, EC 3.6.3.25
   ATP [cytoplasm] + SLFxt [extracellular] <-> ADP [cytoplasm] + PI [cytoplasm] + SLF [cytoplasm]
   Genes: Contig1883.orf4

32. sulfate-transporting ATPase, EC 3.6.3.25
   ATP [cytoplasm] + SLFxt [extracellular] <-> ADP [cytoplasm] + PI [cytoplasm] + SLF [cytoplasm]
   Genes: Contig1935.orf5

33. sulfate-transporting ATPase, EC 3.6.3.25
   ATP [cytoplasm] + SLFxt [extracellular] <-> ADP [cytoplasm] + PI [cytoplasm] + SLF [cytoplasm]
   Genes: Contig2080.orf8

34. sulfate-transporting ATPase, EC 3.6.3.25
   ATP [cytoplasm] + SLFxt [extracellular] <-> ADP [cytoplasm] + PI [cytoplasm] + SLF [cytoplasm]
   Genes: Contig2128.orf5

35. sulfate-transporting ATPase, EC 3.6.3.25
   ATP [cytoplasm] + SLFxt [extracellular] <-> ADP [cytoplasm] + PI [cytoplasm] + SLF [cytoplasm]
   Genes: Contig1951.orf6

36. sulfate-transporting ATPase, EC 3.6.3.25
   ATP [cytoplasm] + SLFxt [extracellular] <-> ADP [cytoplasm] + PI [cytoplasm] + SLF [cytoplasm]
   Genes: Contig1994.orf11

37. balhimycin transport
   BALCIN [cytoplasm] -> BALCINX [extracellular]
   Genes: BAL

38. chloro transport
   CLxt -> CL  (cytoplasm)
   Genes: T_0001

39. ethanol transport
   ETH [cytoplasm] -> ETHxt [extracellular] + H [cytoplasm]
   Genes: T_0002

40. glycerol transport
   GL [cytoplasm] <-> GLxt [extracellular]
   Genes: T_0003

41. acetate transport
   AC [cytoplasm] -> ACxt [extracellular] + H [cytoplasm]
   Genes: T_0004

42. D-Lactate transport
   LAC [cytoplasm] -> H [cytoplasm] + LACxt [extracellular]
   Genes: T_0005

43. CO2 transport via diffusion
   CO2xt [extracellular] <-> CO2 [cytoplasm]
   Genes: T_0048

44. formate transport via diffusion
   FORxt [extracellular] <-> FOR [cytoplasm]
   Genes: T_0049

45. 2-(Hydroxymethyl)phenol transport via diffusion
   HMPxt <-> HMP  (cytoplasm)
   Genes: T_0050

46. ammonia transport via diffusion
   NH3xt [extracellular] <-> NH3 [cytoplasm]
   Genes: T_0051

47. nitrate transport via diffusion
   NO3xt [extracellular] <-> NO3 [cytoplasm]
   Genes: T_0052

48. oxygen transport via diffusion
   O2xt [extracellular] <-> O2 [cytoplasm]
   Genes: T_0053

49. glycolate transport via diffusion
   GLYCOLATExt [extracellular] <-> GLYCOLATE [cytoplasm]
   Genes: T_0054

50. sugar transport
   GLCxt [extracellular] + PEP [cytoplasm] -> G6P [cytoplasm] + PYR [cytoplasm]
   Genes: T_0055

51. alanine transport via ABC system
   ALAxt [extracellular] + ATP [cytoplasm] -> ADP [cytoplasm] + ALA [cytoplasm] + PI [cytoplasm]
   Genes: T_0006

52. amino acid exchange
   ALA [cytoplasm] + LYSxt [extracellular] -> ALAxt [extracellular] + LYS [cytoplasm]
   Genes: T_0016

53. lysine reversible transport via proton symport
   LYS [cytoplasm] -> H [cytoplasm] + LYSxt [extracellular]
   Genes: T_0019

54. amino acid exchange
   LYSxt [extracellular] + VAL [cytoplasm] -> LYS [cytoplasm] + VALxt [extracellular]
   Genes: T_0017

55. valine transport via ABC system
   ATP [cytoplasm] + VALxt [extracellular] -> ADP [cytoplasm] + PI [cytoplasm] + VAL [cytoplasm]
   Genes: T_0010

56. valine transport via proton symport
   VAL [cytoplasm] -> H [cytoplasm] + VALxt [extracellular]
   Genes: T_0007

57. amino acid exchange
   LEU [cytoplasm] + LYSxt [extracellular] -> LEUxt [extracellular] + LYS [cytoplasm]
   Genes: T_0018

58. leucine transport via ABC system
   ATP [cytoplasm] + LEUxt [extracellular] -> ADP [cytoplasm] + LEU [cytoplasm] + PI [cytoplasm]
   Genes: T_0012

59. leucine transport
   LEU [cytoplasm] -> H [cytoplasm] + LEUxt [extracellular]
   Genes: T_0009

60. isoleucine transport via proton symport
   ILE [cytoplasm] -> H [cytoplasm] + ILExt [extracellular]
   Genes: T_0008

61. isoleucine transport via ABC system
   ATP [cytoplasm] + ILExt [extracellular] -> ADP [cytoplasm] + ILE [cytoplasm] + PI [cytoplasm]
   Genes: T_0011

62. isoleucine transport
   ILE [cytoplasm] -> ILExt [extracellular]
   Genes: T_0025

63. glutamate efflux via proton symport
   GLU [cytoplasm] -> GLUxt [extracellular] + H [cytoplasm]
   Genes: T_0013

64. glutamate transport via ABC system
   ATP [cytoplasm] + GLUxt [extracellular] -> ADP [cytoplasm] + GLU [cytoplasm] + PI [cytoplasm]
   Genes: T_0014

65. methionine transport
   MET [cytoplasm] -> H [cytoplasm] + METxt [extracellular]
   Genes: T_0015

66. methionine transport via ABC system
   ATP [cytoplasm] + METxt [extracellular] -> ADP [cytoplasm] + MET [cytoplasm] + PI [cytoplasm]
   Genes: T_0038

67. arginine transport
   ARG [cytoplasm] -> ARGxt [extracellular] + H [cytoplasm]
   Genes: T_0020

68. arginine transport via ABC system
   ARGxt [extracellular] + ATP [cytoplasm] -> ADP [cytoplasm] + ARG [cytoplasm] + PI [cytoplasm]
   Genes: T_0041

69. threonine transport via ABC system
   ATP [cytoplasm] + THRxt [extracellular] -> ADP [cytoplasm] + PI [cytoplasm] + THR [cytoplasm]
   Genes: T_0021

70. threonine transport
   H [cytoplasm] + THR [cytoplasm] -> THRxt [extracellular]
   Genes: T_0022

71. phenylalanine transport
   PHE [cytoplasm] -> PHExt [extracellular]
   Genes: T_0023

72. phenylalanine transport
   ATP [cytoplasm] + PHExt [extracellular] -> ADP [cytoplasm] + PHE [cytoplasm] + PI [cytoplasm]
   Genes: T_0046

73. tyrosine transport
   TYR [cytoplasm] -> TYRxt [extracellular]
   Genes: T_0024

74. tyrosine transport
   ATP [cytoplasm] + TYRxt [extracellular] -> ADP [cytoplasm] + PI [cytoplasm] + TYR [cytoplasm]
   Genes: T_0047

75. glutamine transport
   GLN [cytoplasm] -> GLNxt [extracellular] + H [cytoplasm]
   Genes: T_0026

76. glutamine transport via ABC system
   ATP [cytoplasm] + GLNxt [extracellular] -> ADP [cytoplasm] + GLN [cytoplasm] + PI [cytoplasm]
   Genes: T_0027

77. aspartate transport
   ASP [cytoplasm] -> ASPxt [extracellular] + H [cytoplasm]
   Genes: T_0028

78. aspartate transport via ABC system
   ASPxt [extracellular] + ATP [cytoplasm] -> ADP [cytoplasm] + ASP [cytoplasm] + PI [cytoplasm]
   Genes: T_0029

79. asparagine transport
   ASN [cytoplasm] -> ASNxt [extracellular] + H [cytoplasm]
   Genes: T_0030

80. asparagine transport via ABC system/putative L-asparagine permease
   ASNxt [extracellular] + ATP [cytoplasm] -> ADP [cytoplasm] + ASN [cytoplasm] + PI [cytoplasm]
   Genes: T_0031

81. serine transport via proton symport
   SER [cytoplasm] -> H [cytoplasm] + SERxt [extracellular]
   Genes: T_0032

82. serine transport
   ATP [cytoplasm] + SERxt [extracellular] -> ADP [cytoplasm] + PI [cytoplasm] + SER [cytoplasm]
   Genes: T_0033

83. proline transport via proton symport
   PRO [cytoplasm] -> H [cytoplasm] + PROxt [extracellular]
   Genes: T_0034

84. proline transport via ABC system
   ATP [cytoplasm] + PROxt [extracellular] -> ADP [cytoplasm] + PI [cytoplasm] + PRO [cytoplasm]
   Genes: T_0035

85. glycine transport
   GLY [cytoplasm] -> GLYxt [extracellular] + H [cytoplasm]
   Genes: T_0036

86. glycine transport
   ATP [cytoplasm] + GLYxt [extracellular] -> ADP [cytoplasm] + GLY [cytoplasm] + PI [cytoplasm]
   Genes: T_0037

87. cysteine transport
   CYS [cytoplasm] -> CYSxt [extracellular] + H [cytoplasm]
   Genes: T_0039

88. cysteine transport via ABC system
   ATP [cytoplasm] + CYSxt [extracellular] -> ADP [cytoplasm] + CYS [cytoplasm] + PI [cytoplasm]
   Genes: T_0040

89. histidine transport via proton symport
   HIS [cytoplasm] -> H [cytoplasm] + HISxt [extracellular]
   Genes: T_0042

90. histidine transport via ABC system
   ATP [cytoplasm] + HISxt [extracellular] -> ADP [cytoplasm] + HIS [cytoplasm] + PI [cytoplasm]
   Genes: T_0043

91. tryptophan transport
   TRP [cytoplasm] -> H [cytoplasm] + TRPxt [extracellular]
   Genes: T_0044

92. tryptophan transport
   ATP [cytoplasm] + TRPxt [extracellular] -> ADP [cytoplasm] + PI [cytoplasm] + TRP [cytoplasm]
   Genes: T_0045